Ligand: Gnas
Organism: Mus musculus
Protein name: Protein ALEX

Receptors in cell-cell communication lists:
1. Gcgr (Glucagon receptor): listed by Baccin 2020, Cain 2020, CellTalkDB, LIANA mouse consensus, OmniPath ligrecextra, Skelly 2018; secreted ligand; curators' verdict: not expressed; PMID 1908089, 32371397, 32732395, 37001505, 35217653, 37549266, 32193322
2. Htr6 (5-hydroxytryptamine receptor 6): listed by Baccin 2020, Cain 2020, CellTalkDB, LIANA mouse consensus, OmniPath ligrecextra, Skelly 2018; secreted ligand; curators' verdict: not expressed; PMID 11916537, 37327704, 35714614
3. Lhcgr (Lutropin-choriogonadotropic hormone receptor): listed by Baccin 2020, Cain 2020, CellTalkDB, LIANA mouse consensus, OmniPath ligrecextra, Skelly 2018; secreted ligand; curators' verdict: incorrect; PMID 10493819
4. Ptgdr (Prostaglandin D2 receptor): listed by Baccin 2020, Cain 2020, CellTalkDB, LIANA mouse consensus, OmniPath ligrecextra, Skelly 2018; secreted ligand; curators' verdict: not expressed; PMID 12672054
5. Adora1 (Adenosine receptor A1): listed by Baccin 2020, Cain 2020, LIANA mouse consensus, OmniPath ligrecextra, Skelly 2018; secreted ligand; curators' verdict: incorrect; PMID 10521440
6. Adrb3 (Beta-3 adrenergic receptor): listed by Baccin 2020, Cain 2020, LIANA mouse consensus, OmniPath ligrecextra, Skelly 2018; secreted ligand; curators' verdict: not expressed; PMID 8011597
7. Avpr2 (Vasopressin V2 receptor): listed by Baccin 2020, Cain 2020, LIANA mouse consensus, OmniPath ligrecextra, Skelly 2018; secreted ligand; curators' verdict: not expressed; PMID 34020960, 8621513, 15782186
8. Crhr1 (Corticotropin-releasing hormone receptor 1): listed by Baccin 2020, Cain 2020, LIANA mouse consensus, OmniPath ligrecextra, Skelly 2018; secreted ligand; curators' verdict: not expressed; PMID 32004469, 10598591
9. Tshr (Thyrotropin receptor): listed by Baccin 2020, Cain 2020, LIANA mouse consensus, OmniPath ligrecextra, Skelly 2018; secreted ligand; curators' verdict: not expressed; PMID 35940205, 35940204, 9525885, 17891229
10. Vipr1 (Vasoactive intestinal polypeptide receptor 1): listed by Baccin 2020, Cain 2020, LIANA mouse consensus, OmniPath ligrecextra, Skelly 2018; secreted ligand; curators' verdict: not expressed; PMID 36385145, 11812005, 32807782
11. Adcy1 (Adenylate cyclase type 1): listed by Cain 2020, LIANA mouse consensus, OmniPath ligrecextra, Skelly 2018; stimulation; PMID 210183, 17652154, 6935665, 21406690, 9228084, 32196115, 2022671
12. Adcy7 (Adenylate cyclase type 7): listed by Cain 2020, LIANA mouse consensus, OmniPath ligrecextra, Skelly 2018; stimulation; PMID 32196115, 21406690, 9228084
13. Adcy8 (Adenylate cyclase type 8): listed by Cain 2020, LIANA mouse consensus, OmniPath ligrecextra, Skelly 2018; stimulation; PMID 32196115, 21406690, 9228084
14. Adcy9 (Adenylate cyclase type 9): listed by Cain 2020, LIANA mouse consensus, OmniPath ligrecextra, Skelly 2018; stimulation; PMID 32196115, 21406690, 29292367, 9228084
15. Glp1r (Glucagon-like peptide 1 receptor): listed by Cain 2020, LIANA mouse consensus, OmniPath ligrecextra, Skelly 2018; PMID 38346960, 26272612, 32724086, 34145245, 34547628, 29466332, 34937906, 33177239, 31915381, 35013280, 35217653, 32196115, 34260945, 33027691, 32690941, 33957078
16. Ptgir (Prostacyclin receptor): listed by Baccin 2020, Cain 2020, OmniPath ligrecextra, Skelly 2018; secreted ligand; curators' verdict: not expressed; PMID 16460020, 12488443, 11895442, 16114876, 16352729, 38335293
17. Adrb2 (Beta-2 adrenergic receptor): listed by LIANA mouse consensus
18. Pth1r (Parathyroid hormone/parathyroid hormone-related peptide receptor): listed by CellTalkDB; PMID 28363951